Reaction: H2O + N-Formyl-Met-Ser-Asn-Glu <-> Formate + Met-Ser-Asn-Glu (SABIO-RK)

Arabidopsis thaliana: peptide deformylase (EC 3.5.1.88), PDF1B (Q9FUZ2). Source: Distinctive features of the two classes of eukaryotic peptide deformylases (PMID 11733990).
  - N-Formyl-Met-Ser-Asn-Glu + H2O => Met-Ser-Asn-Glu + Formate; cofactor Ni2+; rate law Michaelis-Menten; recombinant; pH 7.5, 37 °C; Km(N-Formyl-Met-Ser-Asn-Glu) 0.002 ± 0.0004 M, kcat 1.9 ± 0.2 s^-1
Arabidopsis thaliana: peptide deformylase (EC 3.5.1.88), PDF1A (Q9FV53). Source: Distinctive features of the two classes of eukaryotic peptide deformylases (PMID 11733990).
  - N-Formyl-Met-Ser-Asn-Glu + H2O => Met-Ser-Asn-Glu + Formate; cofactor Zn2+; rate law Michaelis-Menten; recombinant; pH 7.5, 37 °C; Km(N-Formyl-Met-Ser-Asn-Glu) 0.0041 ± 0.0007 M, kcat 11 ± 2 s^-1